bisphenol A (part 5 of 39)
Homo sapiens, Comparative Toxicogenomics Database, MeSH C006780

- ZNF264, ZNF365, ZNF385D, ZNF396, ZNF404, ZNF418, ZNF436, ZNF445, ZNF462, ZNF479, ZNF496, ZNF514, ZNF532, ZNF546, ZNF568, ZNF569, ZNF667, ZNF77, ZNF890P, ZNF90, ZZZ3 (PMID 31601247)
- ABCA12, ACVR2A, ADARB1, AFF4, ANKDD1A, ANKRD13C-DT, ANKRD28, ARHGAP45, ATF6, ATP9A, BBOX1, BCL2L11, BCL6, BTN3A2, CAPN1, CD99L2, CFAP53, CIR, CP, DCN, DFFB, DGAT2, DHRS3, DNAJC16, DSC3, DST, DUSP1, DUSP16, EBF1, EDA, EEF1AKMT3, EFHC1, ELL2, FADS3, FARP1, FBXO9, FGFR1OP2, FHL1, FOXP1, GAB2, GALNT15, GBP2, GJA3, GNPTAB, GPC4, GRAMD2A, GRK3, HSD11B1, IFNGR1, IGF1R, IL13RA1, IL18R1, ITGA4, ITSN2, JAK1, KCNAB2, KLF9, KLHDC8B, KLHL13, KLRK1, KMT2A, LETMD1, LONRF1, LRCH3, LYPLAL1, MAP2K5, MAPT, MARK1, MCEE, METTL9, MGST1, MRPL39, MSX2, NIPA1, NPL, NUDT2, NXN, OGA, OGFRL1, OSBPL6, PARD3, PARD6G, PCDHB14, PDZK1IP1, PEX11A, PIK3R1, PIR, PKIA, PLEKHA6, PPIL6, PRKAG2, PRKCH, PURA, RAB13, RAB4A, RBMS3, RERE, RHOQ, RHOU, RIOK3, RNF128, RNF135, RNPC3, RPL37, RUFY1, SENP6, SFRP1, SFXN1, SGSH, SH3BP2, SLC25A28, SLC7A8, SMYD3, SOD2, SORL1, SRSF11, SSR2, STAT5B, STK16, SULT1E1, SYNE1, TAFA1, TAFA2, TARS3, TBC1D8B, TLR3, TMEM37, TMEM47, TMEM67, TMEM80, TMEM91, TMLHE, TOMM20, TOP1MT, TOX, TPCN2, TPPP, TRIM69, TSLP, TTC7B, TWIST1, UACA, UBE2Q1, UBE2Z, VPS41, WLS, WWOX, ZBTB10, ZBTB20, ZC3H11A (PMID 22576693)
- ZHX2, ZNF197, ZNF219, ZNF488 (PMID 22576693)
- ACHE, ATP2A1, CDKN1C, CHD2, FOXF1, HOXC4, MLH1, PPP2R3C, SALL1, SPATA12, SPATA20, TFPI2 (PMID 28582417)
- BRCA1, CCNA1, CDKN2A, THBS1, TNFRSF10C, TNFRSF10D (PMID 22258036)
- CADM1, CDH13, CHFR, ESR1, GSTP1, TIMP3 (PMID 32466334)
- PCDH8, RBMXL2, SPACA1 (PMID 38898774)
- BDNF (PMID 34788942)
- HLA-DRB6 (PMID 34089743)
- IGF2R (PMID 32645488)

Bisphenol A affects the methylation of gene:
- ABCC2, ABI1, ABT1, ACSS1, ADAMTS5, ADGRF2P, AGAP1, AGO2, AGPAT4, ALOX15, ANK1, ANK2, ANKRD44, ANXA10, AOPEP, ARHGAP18, ARHGAP20, ARHGAP23, ARHGAP32, ARID4B, ARL8B, ARNT2, ASTN2, ATF6B, ATP8A2, ATP8B4, ATRX, AUTS2, BCL2, BCYRN1, BNC2, BNIP3L, BOLA2, BRD3OS, C1QTNF7, CARD18, CAV1, CBFA2T3, CBFB, CCDC178, CD226, CDH12, CDH18, CDH23, CDK14, CELF2, CFAP298, CFAP418-AS1, CHN2, CLCN5, CLCN6, CLEC1A, CLRN1, CMTM8, CNOT10, CNTNAP5, COL21A1, COL4A5, CPED1, CPZ, CREB5, CSMD1, CSNK1E, CTBP2, CTNNA2, CTSB, CYP7B1, DAB1, DAB2IP, DCDC2, DDAH2, DEFB113, DENND1A, DISC1, DLEU1, DLGAP2, DLL3, DMD, DNM3, DPYD, DTNA, DTNB, EBF3, EDEM2, EHBP1, ENPP6, EPHB1, ERBB3, ESRRG, EXOSC10, EZR, F11-AS1, FAT1, FCRLB, FHOD3, FLNB, FLNC, FLRT2, FMN2, FNDC3A, FOXJ3, FOXP1, FOXP2, FRMD4A, FRMPD1, GAS7, GBA3, GCSAML, GIMAP1, GLI2, GPC6, GPM6A, GPR183, GPX6, GRAMD2B, GRB10, GRIA1, GRIK1, GRIN2B, GRM4, HDAC9, HLA-G, HMCN1, HPSE2, HSD11B2, HSPA12A, HSPBAP1, IDI1, IGF2BP3, IL36B, INPP5A, IQSEC3, ISM1, ITCH, ITGBL1, JARID2, KCNAB1, KCNG2, KCNH8, KCNJ15, KDM4C, KIAA1217, KIDINS220, KLHDC4, KPNA5, KRTAP20-4, LARP1B, LEFTY2, LIMK2, LINC00205 (PMID 31601247)
- LINC00433, LINC01060, LINC02860, LMX1B, LONP2, LRGUK, LRIF1, LRP5, LTBP1, MAD1L1, MAGI1, MAGI2, MAML2, MAML3, MAN1C1, MAP4K4, MAST4, MED12L, MEGF11, MEIS1, MGAT5B, MIA3, MIR548F1, MIR548F5, MITF, MNX1, MOB2, MROH5, MTMR7, MTUS1, MTUS2, MYT1L, NCAM1, NCAM2, NCK2, NCKAP5, NCSTN, NELL1, NKAIN2, NKX6-1, NMNAT3, NOTCH4, NRG1, NRG2, NRXN1, NSD3, NTM, NTS, NXN, OBI1-AS1, OCA2, ODF2L, OPCML, OR2L13, PARD3, PASK, PATJ, PAX2, PCCA, PCDH15, PCDHGA1, PCNX1, PDE4D, PDGFD, PDGFRA, PHF14, PHLDB2, PKNOX2, PLEKHA5, PLPP4, PLXDC2, PLXNB2, PRDM16, PRKAG2, PRRX2, PSMB2, PTPN14, PTPRM, PTPRN2, PTPRZ1, RAMP3, RAP1GAP2, RASA3, RASGEF1A, RASGRP1, RBFOX2, RBM33, RERE, RGS5, RGS6, RIMBP2, RLF, RNF121, RNF217, ROBO2, RPS6KA2, RPTOR, RUFY2, RUNX2, SAMD12, SASH1, SBSPON, SCARA5, SDK1, SEMA6D, SERINC5, SERTAD4, SGIP1, SH3PXD2A, SHANK2, SHB, SLC12A7, SLC1A2, SLC2A5, SLC35F1, SLC3A2, SLC44A4, SLC7A6, SLC9A1, SLFN13, SMC6, SMYD4, SNORC, SOX5, SSBP3, ST18, SYNGAP1, SYNJ2, TACC2, TANK, TBC1D2B, TBR1, TBX18, TCF7L2, TENM4, TGFBR3, THADA, THRB, THSD4, THSD7B, THY1, TIAM1, TLN2, TMEM132D, TMEM232, TNK2, TNS3, TRAPPC9, TRIM26, TSBP1 (PMID 31601247)
- TSC22D1, TSNARE1, TXNRD1, UBA1, UGGT2, UPF3A, UTP6, VAMP2, VEPH1, VPS13B, VRK2, WASL, XKR6 (PMID 31601247)
- CAMKK2, CHLSN, CRYL1, DIP2C, EFNA5, ERC2, ESPNL, FIGLA, FN1, HIF1A, HOXA-AS3, KIF21B, MAK16, METTL22, MSC, MUC15, PDE8A, PRSS22, RAD52, RNF181, SALL1, SLC2A1-DT, SMIM10L1, SNAP25, TMEM131L, TMIE, USP15, VPS37B, ZSCAN12P1 (PMID 33391824)

Bisphenol A analog results in increased expression of mRNA:
- ABCC5, ABLIM1, ADAM17, ADM2, ADORA1, AHNAK, ALDH1L2, ANK2, ASS1, BCAT1, BCL2, BCL2L2, BEST1, C2CD4A, CACNB2, CAPN2, CCNA1, CCPG1, CD55, CDH1, CEACAM5, CEBPB, CLGN, CPE, CYP1A1, DDIT3, DDIT4, DDX21, DLGAP1-AS2, DNAH17, EDN1, ENAH, F7, NIBAN1, FMN1, FOSL2, GEM, HSPA13, IER3, IGF1R, INHBE, ISG20, ITGA6, IZUMO1, KLHDC7B, KLHL24, LGR6, LHX4-AS1, LINC00473, MAP1B, MDM2, MYC, NCR3LG1, ONECUT2, PLAC1, PLXNA2, PRLR, PSAT1, PVR, RASIP1, RNA18S5, RNU4-2, RUNX2, SCG2, SCN4A, SEC31A, SEMA3B, SETD5, SIAH2, SIPA1L1, SLC25A36, SLC43A1, SLC7A11, SLC7A2, SLC7A5, SMAD2, SNORA73A, STC2, SYNE3, TAPBP, TM4SF19-AS1, TNFAIP3, TP53, TSC22D3, VEGFA, VLDLR-AS1, ZNF703 (PMID 32387340)
- ACACA, AHR, FASN, NR1H3, PPARA, PPARG, SCD (PMID 32763284)
- CCN5, CXCL12, GREB1, PRSS23 (PMID 23384675)
- AURKA (PMID 35041905)
- PGR (PMID 11391616)
- TFF1 (PMID 12429138)

Bisphenol A affects the expression of protein:
- ACTB, AGPS, AHNAK2, ALDH2, ATE1, CAP1, CNDP2, CTNNB1, CTSK, FLNB, FLNC, GGH, HEXB, HSPBP1, IRAG2, ME1, MESD, MRPL30, MYH9, MYL12A, NHP2, NOTCH2, NUCB1, OPLAH, PALMD, PCCA, PCK1, PEX3, PLEC, PLS3, PSAT1, RPL10, SCPEP1, SELENBP1, SLC25A22, THBS1, TMLHE, TPM4, TPP1 (PMID 34186270)
- AKAP12, C1QBP, CIAPIN1, COX5A, CSRP1, DES, DHCR7, EIF1, FEN1, GLS, H1-2, HMGA1, MPI, NAMPT, NID2, PDLIM3, PDLIM7, PSMD8, RBM3, RPL15, RPL22, RPL24, RPL6, RPS16, RPS9, SERBP1, SERPINB6, SNRPD1, STAM, TOP1, TPM3 (PMID 37567409)
- BAX, BCL2 (PMID 24156707)
- HLA-C, SHMT2 (PMID 33376534)
- CDKN1B (PMID 25130739)
- ESRRG (PMID 35220427)
- IL12A (PMID 31715268)
- NFKBIA (PMID 27522653)
- VEGFA (PMID 24632125)

Bisphenol A results in increased phosphorylation of protein:
- AKT1S1, AKT2, AKT3, CTNNB1, GSK3A, GSK3B, HCK, MAPK10, MAPK9, PRKAA1, PRKAA2, WNK1 (PMID 36232920)
- CDKN1B, CHEK1, CHEK2, JUN, RPS6KB1, STAT2, STAT6 (PMID 32466334)
- ATM, TP53 (PMID 29275510)
- CDC25C, CDK1 (PMID 38372072)
- EIF2A, EIF2AK3 (PMID 37944787)
- MAP3K5, MAPK8 (PMID 33039870)
- MAPK1, MAPK3 (PMID 18246544)
- PTEN, RPS6 (PMID 21890461)
- SMAD2, SMAD3 (PMID 39809339)
- AKT1 (PMID 19956873)
- AURKA (PMID 30980863)
- CREB1 (PMID 28244015)
- EGFR (PMID 28426875)
- EIF2S1 (PMID 33431410)
- ESR1 (PMID 25534675)
- H2AX (PMID 29128613)
- HSF1 (PMID 31614463)
- IRS1 (PMID 23933164)
- MDM2 (PMID 24831732)
- MTOR (PMID 28882636)
- NOS3 (PMID 22045264)
- PIK3R1 (PMID 36306618)
- PRKCA (PMID 22564983)
- PTK2 (PMID 31143956)
- RB1 (PMID 19654912)
- RELA (PMID 31714645)
- SRC (PMID 18544561)
- STAT3 (PMID 22343039)
- SYK (PMID 37257343)

Bisphenol A analog results in decreased expression of mRNA:
- ACKR3, BCAS3, BIRC5, BMP4, CA12, CCNE1, CDK1, CEBPA, CENPU, COMT, EEIG1, ESR1, FKBP4, GATA3, GPRC5B, HELLS, KDR, KRT19, LDLR, MAB21L4, OTUB2, PHF19, PHLDB1, PRKCD, PRR15L, RGS19, RGS3, SESN1, SMAD3, SMC4, TMEFF1, TMEM238, TMEM97, TNFAIP2, TSPAN9, TTC9, UNC119, UQCR10, YPEL3, ZNF367 (PMID 32387340)
- ACADL, ACADM, ACADS, ACSL1, CPT1A (PMID 32763284)

Bisphenol A binds to protein:
- BACE1, EPHB4, GC, GSK3B, HSD11B1, NOS3, NR3C1, REN, TGFBR1 (PMID 34706627)
- PPARA, PPARD, PPARG, RXRA, RXRB, RXRG (PMID 23843199)
- DRD1, MMP9, PRKACA, PTGS2 (PMID 40466997)
- ALB, SERPINA7, TTR (PMID 21517007)
- ESR1, ESR2 (PMID 10964929)
- GCN1, PRKDC (PMID 23227178)
- TACC3, TUBA1C (PMID 20403423)
- THRA, THRB (PMID 29146198)
- AHR (PMID 20436506)
- AR (PMID 12161000)
- ESRRG (PMID 17761695)
- GPER1 (PMID 28858478)
- ITPR1 (PMID 33408296)
- NR1I2 (PMID 36893891)
- PGR (PMID 14579009)
- SHBG (PMID 25349334)
- YY1 (PMID 39368342)

Bisphenol A results in decreased methylation of promoter:
- BNIP3, CREB3, DDIT3, DNAJA1, DNAJC15, GPX3, GSR, HERPUD1, HSPA1A, INSIG1, MBTPS1, MT3, PRDX2, RAD23A, RAD9A, SMC1A, VCP, XPC, XRCC2 (PMID 30352284)
- DNMT3B, GDNF, GNAS, HOXA11, HTR1A, MYF5 (PMID 27271280)
- ESR1, SMG7, STAT2, XRCC5 (PMID 36572933)
- GSTP1, NEUROG1, PDLIM4 (PMID 31610501)
- HLA-G, ICAM1 (PMID 33953208)
- ESR2 (PMID 33022573)
- GRIN2B (PMID 30054528)
- MEST (PMID 29721103)

Bisphenol A results in increased methylation of promoter:
- ACVR1, EDNRB, ESR1, FGF19, GNG4, IGF1R, NRG1, PLXNB2, SMAD2, SMAD3, SOX5, WNT5B (PMID 27271280)
- BCR, CDKN2A, LOX, MGMT, PTGS2, PYCARD, TIMP3, TSC2, ZMYND10 (PMID 31610501)
- ATM, OGG1, UPF2 (PMID 36572933)
- CADPS2, TNFRSF25, ZNF875 (PMID 32763279)
- COMT, SULT2A1 (PMID 24214726)
- GADD45G, GPX7 (PMID 30352284)
- EZH2 (PMID 25088689)
- TET2 (PMID 32105160)
- WNT2 (PMID 30303745)

Bisphenol A results in decreased activity of protein:
- SLC22A1, SLC22A8, SLC47A1, SLCO1B1 (PMID 27989701)
- CYP2C19, CYP2C8 (PMID 10784435)
- HSD11B1, HSD11B2 (PMID 23069880)
- ABCG2 (PMID 24014645)
- ALPL (PMID 35628159)
- AR (PMID 11403899)
- CASP3 (PMID 21277958)
- CAT (PMID 28259788)
- CYP17A1 (PMID 21427057)
- CYP19A1 (PMID 12849724)
- CYP1A1 (PMID 34181028)
- CYP1A2 (PMID 33312107)
- ESR1 (PMID 15116845)
- ESRRA (PMID 24457025)
- FAAH (PMID 27014939)
- HSD17B3 (PMID 21925253)
- HSD3B1 (PMID 36374910)
- LHB (PMID 31212720)
- NR1I3 (PMID 30582956)
- NR3C1 (PMID 26196221)
- RB1 (PMID 19654912)
- TERT (PMID 29192164)
- THRB (PMID 18584933)

Bisphenol A results in increased activity of protein:
- CASP3, CASP8, CASP9 (PMID 30036487)
- CASP1, P2RX7 (PMID 33916708)
- MAPK1, MAPK3 (PMID 27038254)
- MTF1, NFE2L2 (PMID 36534918)
- ACHE (PMID 29079494)
- AHR (PMID 24563381)
- AKT1 (PMID 22692793)
- AR (PMID 29427707)
- CASP10 (PMID 30841469)
- CASP7 (PMID 39059691)
- CYP19A1 (PMID 12849724)
- CYP3A4 (PMID 23384967)
- ESR1 (PMID 11145352)
- ESR2 (PMID 12402979)
- HSD11B1 (PMID 23090578)
- NR1I2 (PMID 15650019)
- NR1I3 (PMID 28927721)
- RXFP2 (PMID 32126385)
- RXRB (PMID 18207673)
- TRPV1 (PMID 32040846)

Bisphenol A results in increased secretion of protein:
- CCL20, IL18, IL1B (PMID 25878060)
- CCL3, IFNG, IL6 (PMID 24349194)
- CXCL8, TNF (PMID 26133781)
- IGFBP1, PRL (PMID 26604029)
- ADIPOQ (PMID 29223775)
- CGB3 (PMID 20214975)
- CRP (PMID 33625709)
- CXCL12 (PMID 20549624)
- EGF (PMID 30022450)
- GDF15 (PMID 27745655)
- IL22 (PMID 32911021)
- INS (PMID 22347437)
- KDR (PMID 25982407)
- MIF (PMID 26021997)
- MMP9 (PMID 18585891)
- SERPINE1 (PMID 31230753)
- VEGFA (PMID 18252963)

Bisphenol A affects the localization of protein:
- BUB1B, DLGAP5, KIF2A, MAD2L1, TPX2 (PMID 30980863)
- ACTR3, EPS8 (PMID 24532171)
- BMPR1B (PMID 27740625)
- CTNNB1 (PMID 32360864)
- ESR1 (PMID 20678512)
- MAP1LC3B (PMID 38006930)
- NPM1 (PMID 27998958)
- RELA (PMID 28709031)

Bisphenol A results in decreased secretion of protein:
- CXCL10, EDN1, IL6 (PMID 27745655)
- PDGFAA, VEGFA (PMID 34174261)
- ADIPOQ (PMID 19079714)
- IL17A (PMID 32911021)
- IL4 (PMID 31714645)
- INHBB (PMID 28637469)
- INS (PMID 25878060)
- KLK3 (PMID 20363314)
- LEP (PMID 29223775)
- SHBG (PMID 24945889)

Bisphenol A results in decreased phosphorylation of protein:
- AKT1, AKT2, AKT3, MTOR (PMID 38006930)
- CDK2, NFE2L2 (PMID 29275510)
- MAPK1, MAPK3 (PMID 26133781)
- SMAD3 (PMID 24308608)

Bisphenol A analog binds to protein:
- PPARA, PPARD, PPARG, RXRA, RXRB, RXRG (PMID 29925285)
- ESR1, ESR2 (PMID 23768907)
- ESRRG (PMID 18197296)

Bisphenol A affects the splicing of mRNA:
- ABCF3, FUS, HDAC1, HNRNPD, HNRNPM, MAGOHB, RBM3, RELA (PMID 33670352)

Bisphenol A results in increased expression of protein modified form:
- IKBKB, NFKBIA, RELA (PMID 29793316)
- ATM, H2AX (PMID 25933419)
- IRS1 (PMID 23810794)

Bisphenol A results in increased expression of:
- CYP1A1, GCLC, UGT1A1 (PMID 31207516)
- CCND1 (PMID 23229410)
- PCNA (PMID 18246544)

Bisphenol A results in decreased expression of:
- CCND2, ESR1, PGR (PMID 28729173)
- CDKN1A (PMID 23229410)
- MIR27B (PMID 30690568)

Bisphenol A affects the expression of:
- ESR1, ESR2, LHB, PGR (PMID 26021997)
- SLC2A1 (PMID 34205666)

Bisphenol A affects the methylation of promoter:
- ARID2, UPF1 (PMID 36572933)
- ESR1 (PMID 29643374)
- TBX1 (PMID 27271280)

Bisphenol A affects the activity of protein:
- CAT (PMID 18246544)
- ESR1 (PMID 18635651)
- NR1I2 (PMID 20024649)

Bisphenol A analog results in increased activity of protein:
- ESR1, ESR2 (PMID 30582956)
- NR1I2 (PMID 22214767)

Bisphenol A results in decreased expression of protein modified form:
- INSR (PMID 29793316)
- RELA (PMID 27745655)
- SGK1 (PMID 29605410)

Bisphenol A results in increased cleavage of protein:
- CASP3 (PMID 20214975)
- CASP9 (PMID 36549428)

Bisphenol A results in increased localization of protein:
- CTNNB1 (PMID 38555994)
- PPARG (PMID 20064783)

Bisphenol A results in increased degradation of protein:
- ESR1 (PMID 14702340)
- HIF1A (PMID 15147973)

Bisphenol A analog results in increased expression of protein:
- PGR, TFF1 (PMID 12429138)

Bisphenol A metabolite results in decreased activity of protein:
- ESR1 (PMID 15116845)

Bisphenol A results in decreased degradation of protein:
- ESR1 (PMID 14702340)

Bisphenol A results in increased acetylation of protein:
- ESR1 (PMID 37315367)

Bisphenol A results in increased activity of protein mutant form:
- ESR1 (PMID 16328721)

Bisphenol A results in decreased methylation of exon:
- ESR2 (PMID 33022573)

Bisphenol A results in increased acetylation of promoter:
- EZH2 (PMID 25088689)

Bisphenol A results in increased mutagenesis of gene:
- KRAS (PMID 11342245)

Bisphenol A results in increased lipidation of protein:
- MAP1LC3B (PMID 38326183)

Bisphenol A results in increased secretion of mRNA:
- MIR203A (PMID 33419253)

Bisphenol A results in increased stability of protein modified form:
- NFE2L2 (PMID 23360430)

Bisphenol A analog affects the localization of protein:
- NPM1 (PMID 27998958)

Bisphenol A analog results in decreased activity of protein:
- NR1I3 (PMID 30582956)

Bisphenol A results in decreased methylation of intron:
- RAB40B (PMID 29721103)

Bisphenol A results in increased expression of protein alternative form:
- XBP1 (PMID 36670177)

Interactions in context:
- [INS protein co-treated with Dexamethasone co-treated with 1-Methyl-3-isobutylxanthine co-treated with Indomethacin co-treated with bisphenol A] results in decreased expression of A2M mRNA (PMID 28628672)
- [bisphenol A co-treated with Fulvestrant] results in increased methylation of AAAS gene (PMID 31601247)
- [bisphenol A co-treated with Fulvestrant] results in decreased methylation of AADAC gene (PMID 31601247)
- [bisphenol A co-treated with Fulvestrant] results in decreased methylation of AAK1 gene (PMID 31601247)
- [INS protein co-treated with Dexamethasone co-treated with 1-Methyl-3-isobutylxanthine co-treated with Indomethacin co-treated with bisphenol A] results in increased expression of AAMP mRNA (PMID 28628672)
- [bisphenol A co-treated with Fulvestrant] results in increased methylation of AAR2 gene (PMID 31601247)
- [bisphenol A co-treated with Fulvestrant] results in decreased methylation of AATK gene (PMID 31601247)
- [INS protein co-treated with Dexamethasone co-treated with 1-Methyl-3-isobutylxanthine co-treated with Indomethacin co-treated with bisphenol A] results in decreased expression of ABCA11P mRNA (PMID 28628672)
- [bisphenol A co-treated with Fulvestrant] results in decreased methylation of ABCA12 gene (PMID 31601247)
- ABCB1 promoter SNP affects the reaction [bisphenol A results in increased expression of ABCB1 mRNA] (PMID 30240697, 30240697)
- [bisphenol A co-treated with Fulvestrant] results in increased methylation of ABCB11 gene (PMID 31601247)
- [bisphenol A results in increased activity of NR1I2 protein] which results in increased expression of ABCB1A mRNA (PMID 24755147)
- [NR1I2 gene results in increased susceptibility to bisphenol A] which results in increased expression of ABCB1A mRNA (PMID 29425287)
- [bisphenol A co-treated with Fulvestrant] results in decreased methylation of ABCB5 gene (PMID 31601247)
- [bisphenol A co-treated with Fulvestrant] results in increased methylation of ABCC11 gene (PMID 31601247)
- [bisphenol A co-treated with Fulvestrant] results in increased methylation of ABCC2 gene (PMID 31601247)
- [INS protein co-treated with Dexamethasone co-treated with 1-Methyl-3-isobutylxanthine co-treated with Indomethacin co-treated with bisphenol A] results in decreased expression of ABCC3 mRNA (PMID 28628672)
- [bisphenol A co-treated with Fulvestrant] results in decreased methylation of ABCC4 gene (PMID 31601247)
- ABCG2 protein results in increased transport of bisphenol A (PMID 24014645)
- [bisphenol A results in decreased activity of ABCG2 protein] which results in decreased transport of 3-(6-isobutyl-9-methoxy-1,4-dioxo-1,2,3,4,6,7,12,12a-octahydropyrazino(1',2'-1,6)pyrido(3,4-b)indol-3-yl)propionic acid tert-butyl ester (PMID 34073890)
- [bisphenol A results in decreased activity of ABCG2 protein] which results in decreased transport of bisbenzimide ethoxide trihydrochloride (PMID 34073890)
- Fulvestrant affects the reaction [bisphenol A results in decreased expression of ABCG2 protein] (PMID 27036933)
- Fulvestrant inhibits the reaction [bisphenol A results in decreased expression of ABCG2 mRNA] (PMID 34537452)
- Fulvestrant inhibits the reaction [bisphenol A results in decreased expression of ABCG2 protein] (PMID 34537452)
- [bisphenol A co-treated with Fulvestrant] results in decreased methylation of ABHD1 gene (PMID 31601247)
- [INS protein co-treated with Dexamethasone co-treated with 1-Methyl-3-isobutylxanthine co-treated with Indomethacin co-treated with bisphenol A] results in decreased expression of ABHD11 mRNA (PMID 28628672)
- [bisphenol A co-treated with Fulvestrant] results in increased methylation of ABHD15 gene (PMID 31601247)
- [bisphenol A co-treated with Fulvestrant] results in decreased methylation of ABHD16A gene (PMID 31601247)
- [bisphenol A co-treated with Fulvestrant] results in decreased methylation of ABHD17A gene (PMID 31601247)
- [INS protein co-treated with Dexamethasone co-treated with 1-Methyl-3-isobutylxanthine co-treated with Indomethacin co-treated with bisphenol A] results in increased expression of ABHD5 mRNA (PMID 28628672)
- [bisphenol A co-treated with Fulvestrant] results in decreased methylation of ABHD6 gene (PMID 31601247)
- [INS protein co-treated with Dexamethasone co-treated with 1-Methyl-3-isobutylxanthine co-treated with Indomethacin co-treated with bisphenol A] results in decreased expression of ABI2 mRNA (PMID 28628672)
- [bisphenol A co-treated with Fulvestrant] results in increased methylation of ABI3BP gene (PMID 31601247)
- [bisphenol A co-treated with Fulvestrant] affects the methylation of ABL1 gene (PMID 31601247)
- [INS protein co-treated with Dexamethasone co-treated with 1-Methyl-3-isobutylxanthine co-treated with Indomethacin co-treated with bisphenol A] results in decreased expression of ABLIM2 mRNA (PMID 28628672)
- [bisphenol A co-treated with Fulvestrant] results in increased methylation of ABLIM3 gene (PMID 31601247)
- [bisphenol A co-treated with Fulvestrant] results in increased methylation of ABR gene (PMID 31601247)
- [INS protein co-treated with Dexamethasone co-treated with 1-Methyl-3-isobutylxanthine co-treated with Indomethacin co-treated with bisphenol A] results in decreased expression of ABRACL mRNA (PMID 28628672)
- [bisphenol A co-treated with Fulvestrant] results in increased methylation of ABT1 gene (PMID 31601247)
- bisphenol A results in decreased expression of and results in increased methylation of ABT1 mRNA (PMID 38354435)
- N-piperidinyl-(8-chloro-1-(2,4-dichlorophenyl)-1,4,5,6-tetrahydrobenzo(6,7)cyclohepta(1,2-c)pyrazole-3-carboxamide) inhibits the reaction [bisphenol A results in increased expression of ACACA mRNA] (PMID 27014939)
- [bisphenol A co-treated with Fulvestrant] results in decreased methylation of ACAD8 gene (PMID 31601247)
- [INS protein co-treated with Dexamethasone co-treated with 1-Methyl-3-isobutylxanthine co-treated with Indomethacin co-treated with bisphenol A] results in decreased expression of ACAD9 mRNA (PMID 28628672)
- [bisphenol A co-treated with Fulvestrant] results in decreased methylation of ACADS gene (PMID 31601247)
- [bisphenol A co-treated with Fulvestrant] results in increased methylation of ACADVL gene (PMID 31601247)
- [INS protein co-treated with Dexamethasone co-treated with 1-Methyl-3-isobutylxanthine co-treated with Indomethacin co-treated with bisphenol A] results in decreased expression of ACAN mRNA (PMID 28628672)
- [bisphenol A co-treated with Fulvestrant] results in increased methylation of ACAT2 gene (PMID 31601247)
- [INS protein co-treated with Dexamethasone co-treated with 1-Methyl-3-isobutylxanthine co-treated with Indomethacin co-treated with bisphenol A] results in increased expression of ACBD7 mRNA (PMID 28628672)
- [bisphenol A co-treated with Fulvestrant] results in increased methylation of ACIN1 gene (PMID 31601247)
- [INS protein co-treated with Dexamethasone co-treated with 1-Methyl-3-isobutylxanthine co-treated with Indomethacin co-treated with bisphenol A] results in decreased expression of ACIN1 mRNA (PMID 28628672)
- [bisphenol A co-treated with Fulvestrant] results in increased methylation of ACOT1 gene (PMID 31601247)
- [bisphenol A co-treated with Fulvestrant] results in increased methylation of ACOT11 gene (PMID 31601247)
- [bisphenol A co-treated with Fulvestrant] results in increased methylation of ACOT7 gene (PMID 31601247)
- [INS protein co-treated with Dexamethasone co-treated with 1-Methyl-3-isobutylxanthine co-treated with Indomethacin co-treated with bisphenol A] results in decreased expression of ACOT7 mRNA (PMID 28628672)
- [bisphenol A co-treated with Fulvestrant] results in decreased methylation of ACP4 gene (PMID 31601247)
- [INS protein co-treated with Dexamethasone co-treated with 1-Methyl-3-isobutylxanthine co-treated with Indomethacin co-treated with bisphenol A] results in decreased expression of ACP4 mRNA (PMID 28628672)
- [bisphenol A co-treated with Fulvestrant] results in increased methylation of ACRBP gene (PMID 31601247)
- [bisphenol A co-treated with Fulvestrant] results in increased methylation of ACSF2 gene (PMID 31601247)
- [bisphenol A co-treated with Fulvestrant] results in increased methylation of ACSL1 gene (PMID 31601247)
- [INS protein co-treated with Dexamethasone co-treated with 1-Methyl-3-isobutylxanthine co-treated with Indomethacin co-treated with bisphenol A] results in decreased expression of ACSL1 mRNA (PMID 28628672)
- [bisphenol A co-treated with Fulvestrant] results in decreased methylation of ACSM6 gene (PMID 31601247)
- [bisphenol A co-treated with Fulvestrant] results in increased methylation of ACSS1 gene (PMID 31601247)
- [ginger extract results in increased abundance of Oils, Volatile] inhibits the reaction [bisphenol A results in decreased expression of ACTA1 protein] (PMID 33376534)
- [ginger extract results in increased abundance of Oils, Volatile] inhibits the reaction [bisphenol A results in decreased expression of ACTB protein] (PMID 33376534)
- [[ginger extract results in increased abundance of Oils, Volatile] which co-treated with bisphenol A] affects the expression of ACTBL2 protein (PMID 33376534)
- [Phenolsulfonphthalein deficiency co-treated with bisphenol A] results in increased expression of ACTBL2 protein (PMID 31629898)
- [ginger extract results in increased abundance of Oils, Volatile] inhibits the reaction [bisphenol A results in decreased expression of ACTN1 protein] (PMID 33376534)
- [INS protein co-treated with Dexamethasone co-treated with 1-Methyl-3-isobutylxanthine co-treated with Indomethacin co-treated with bisphenol A] results in decreased expression of ACTN1 mRNA (PMID 28628672)
- [bisphenol A co-treated with Fulvestrant] results in decreased methylation of ACTN2 gene (PMID 31601247)
- [[ginger extract results in increased abundance of Oils, Volatile] which co-treated with bisphenol A] affects the expression of ACTN3 protein (PMID 33376534)
- [bisphenol A co-treated with Fulvestrant] results in increased methylation of ACTN4 gene (PMID 31601247)
- [INS protein co-treated with Dexamethasone co-treated with 1-Methyl-3-isobutylxanthine co-treated with Indomethacin co-treated with bisphenol A] results in decreased expression of ACTR3 mRNA (PMID 28628672)
- [bisphenol A co-treated with Fulvestrant] results in increased methylation of ACTR3B gene (PMID 31601247)
- [INS protein co-treated with Dexamethasone co-treated with 1-Methyl-3-isobutylxanthine co-treated with Indomethacin co-treated with bisphenol A] results in decreased expression of ACVR1C mRNA (PMID 28628672)
- [INS protein co-treated with Dexamethasone co-treated with 1-Methyl-3-isobutylxanthine co-treated with Indomethacin co-treated with bisphenol A] results in increased expression of ACVRL1 mRNA (PMID 28628672)
- [bisphenol A co-treated with Fulvestrant] results in decreased methylation of ADAD2 gene (PMID 31601247)
- [bisphenol A co-treated with Fulvestrant] results in increased methylation of ADAM10 gene (PMID 31601247)
- [INS protein co-treated with Dexamethasone co-treated with 1-Methyl-3-isobutylxanthine co-treated with Indomethacin co-treated with bisphenol A] results in decreased expression of ADAM15 mRNA (PMID 28628672)
- bisphenol A promotes the reaction [Selenium deficiency results in increased expression of ADAM17 mRNA] (PMID 37422542)
- [Selenium deficiency co-treated with bisphenol A] results in increased expression of ADAM17 protein (PMID 37422542)
- [bisphenol A co-treated with Fulvestrant] results in increased methylation of ADAM7 gene (PMID 31601247)
- [bisphenol A co-treated with Fulvestrant] results in increased methylation of ADAMTS14 gene (PMID 31601247)
- [bisphenol A co-treated with Fulvestrant] results in decreased methylation of ADAMTS17 gene (PMID 31601247)
- [bisphenol A co-treated with Fulvestrant] results in decreased methylation of ADAMTS18 gene (PMID 31601247)
- [bisphenol A co-treated with Fulvestrant] results in increased methylation of ADAMTS19 gene (PMID 31601247)
- [bisphenol A co-treated with Fulvestrant] results in decreased methylation of ADAMTS2 gene (PMID 31601247)
- [bisphenol A co-treated with Fulvestrant] results in increased methylation of ADAMTS3 gene (PMID 31601247)
- [bisphenol A co-treated with Fulvestrant] results in decreased methylation of ADAMTS5 gene (PMID 31601247)
- [bisphenol A co-treated with Fulvestrant] results in increased methylation of ADAMTS8 gene (PMID 31601247)
- [INS protein co-treated with Dexamethasone co-treated with 1-Methyl-3-isobutylxanthine co-treated with Indomethacin co-treated with bisphenol A] results in increased expression of ADAMTS9 mRNA (PMID 28628672)
- [bisphenol A co-treated with Fulvestrant] results in increased methylation of ADAMTSL1 gene (PMID 31601247)
- [INS protein co-treated with Dexamethasone co-treated with 1-Methyl-3-isobutylxanthine co-treated with Indomethacin co-treated with bisphenol A] results in increased expression of ADCY3 mRNA (PMID 28628672)
- [INS protein co-treated with Dexamethasone co-treated with 1-Methyl-3-isobutylxanthine co-treated with Indomethacin co-treated with bisphenol A] results in decreased expression of ADCY4 mRNA (PMID 28628672)
- [bisphenol A co-treated with Fulvestrant] results in increased methylation of ADCY5 gene (PMID 31601247)
- [[ginger extract results in increased abundance of Oils, Volatile] which co-treated with bisphenol A] affects the expression of ADCY6 protein (PMID 33376534)
- [INS protein co-treated with Dexamethasone co-treated with 1-Methyl-3-isobutylxanthine co-treated with Indomethacin co-treated with bisphenol A] results in decreased expression of ADCY6 mRNA (PMID 28628672)
- [INS protein co-treated with Dexamethasone co-treated with 1-Methyl-3-isobutylxanthine co-treated with Indomethacin co-treated with bisphenol A] results in increased expression of ADD3 mRNA (PMID 28628672)
- bisphenol A results in decreased expression of and results in decreased methylation of ADGRA2 mRNA (PMID 38354435)
- [bisphenol A co-treated with Fulvestrant] results in increased methylation of ADGRA3 gene (PMID 31601247)
- [bisphenol A co-treated with Quercetin metabolite] results in increased expression of ADGRB1 mRNA (PMID 36982678)
- [naringenin co-treated with bisphenol A] results in increased expression of ADGRB1 mRNA (PMID 36235125)
- [naringenin metabolite co-treated with bisphenol A] results in increased expression of ADGRB1 mRNA (PMID 36235125)
- [bisphenol A co-treated with Fulvestrant] results in decreased methylation of ADGRB2 gene (PMID 31601247)
- [bisphenol A co-treated with Fulvestrant] results in increased methylation of ADGRD1 gene (PMID 31601247)
- [INS protein co-treated with Dexamethasone co-treated with 1-Methyl-3-isobutylxanthine co-treated with Indomethacin co-treated with bisphenol A] results in increased expression of ADGRD1 mRNA (PMID 28628672)
- [bisphenol A co-treated with Fulvestrant] results in decreased methylation of ADGRD2 gene (PMID 31601247)
- [bisphenol A co-treated with Fulvestrant] results in increased methylation of ADGRF2P gene (PMID 31601247)
- [bisphenol A co-treated with Fulvestrant] affects the methylation of ADGRL2 gene (PMID 31601247)
